Class: enzyme

Ligands:
1. β-secretase inhibitor IV (inhibitor, inhibition; pKi 6.6; human; PMID 17432843)
2. AM-6494 (inhibitor, inhibition; pIC50 7.7; human; PMID 31589043)
3. JNJ-67569762 (inhibitor, inhibition; pIC50 6.7; human; PMID 34553934)
4. NB-360 (inhibitor, inhibition, family selective; pIC50 8.3; human; PMID 26336937)
5. RO5508887 (inhibitor, inhibition, family selective; pIC50 7.4; human; PMID 25164658)
6. atabecestat (inhibitor, inhibition; pKi 8.0; human; PMID 34553947)
7. compound 3 [PMID: 27347366] (inhibitor, inhibition, selective; pKi 10.5; human; PMID 27347366)
8. compound 3l [PMID: 30637955] (inhibitor, inhibition, selective; pKi 8.8; human; PMID 30637955)
9. compound 6 [PMID: 34553947] (inhibitor; pKi 6.7; human; PMID 34553947)
10. compound J [PMID: 21907142] (inhibitor, inhibition, selective; pIC50 8.2; human; PMID 21907142)
11. example 2 [WO2013004676] (inhibitor, inhibition, selective; pIC50 8.7; human; PMID 24900681)
12. example 20 [WO2010128058] (inhibitor, inhibition, selective; pIC50 8.2; human)
13. example 41 [WO2012028563] (inhibitor, inhibition, selective; pIC50 10.0; human)
14. example 92 [WO2012095521] (inhibitor, inhibition; pIC50 8.4; human)
15. example 98 [WO2011020806] (inhibitor, inhibition; pIC50 9.0; human; PMID 23506624)
16. hydroxyethylamine transition-state inhibitor 1 (inhibitor, inhibition, family selective; pIC50 6.2; human; PMID 16305800)
17. umibecestat (inhibitor, inhibition; pIC50 7.5; human; PMID 34648711)
18. verubecestat (inhibitor, inhibition, family selective; pKi 9.4; human)
19. verubecestat (inhibitor, inhibition, non-selective; pKi 9.9; human; PMID 34553947)

Target: beta-secretase 2
Family: A1: Pepsin
Genes: human BACE2; mouse Bace2; rat Bace2